Regulon: NtrC regulon
Species: Edwardsiella tarda EIB202
Database: RegPrecise 3
Biological process: Nitrogen assimilation
Effector: Phosphorylated NtrB, signal histidine kinase
Regulator family: Fis
Regulator locus tag: ETAE_3495
Regulog: NtrC - Enterobacteriales
Regulator type: Transcription factor
Regulation mode: activator (repressor)
Size: 9 genes in 4 operons
Method: comparative genomics reconstruction; positions are relative to the first gene's start codon

Regulated operons:
- ntrB-ntrC. Site: TGCACCAAAATAGTGCA at -28 (score 6.1). Genes: ntrB (ETAE_3494): Nitrogen regulation protein NR(II) (EC 2.7.3.-); ntrC (ETAE_3495): Nitrogen regulation protein NR(I), Fis family.
- glnA. Sites: TGCACCAAGATTGTGCG at -220 (score 5.5); TGCACCATTATGGAGCA at -188 (score 5.2). Genes: glnA (ETAE_3493): Glutamine synthetase type I (EC 6.3.1.2).
- glnK-amtB. Site: TGCACCGTTTTGGTGCT at -152 (score 5.2). Genes: glnK (ETAE_1003): nitrogen regulatory protein P-II; amtB (ETAE_1004): Ammonium transporter.
- gltI-gltJ-gltK-gltL. Sites: TGCACCCTGATAGCGCA at -228 (score 4.3); TGCCATAAAACGGTGCG at -176 (score 4.7). Genes: gltI (ETAE_2632): Glutamate-aspartate ABC transporter, substrate-binding component; gltJ (ETAE_2633): Glutamate-aspartate ABC transporter, transmembrane component 1; gltK (ETAE_2634): Glutamate-aspartate ABC transporter, transmembrane component 2; gltL (ETAE_2635): Glutamate-aspartate ABC transporter, ATP-binding component.
